EC 4.2.2.7: heparin lyase (BRENDA) (part 1 of 2)
Reaction: Eliminative cleavage of polysaccharides containing (1->4)-linked D-glucuronate or L-iduronate residues and (1->4)-alpha-linked 2-sulfoamino-2-deoxy-6-sulfo-D-glucose residues to give oligosaccharides with terminal 4-deoxy-alpha-D-gluc-4-enuronosyl groups at their non-reducing ends
Class: Lyases > Carbon-oxygen lyases > Acting on polysaccharides
Synonyms: Hep III, HepA, heparin degrading enzyme, Heparin eliminase, heparin lyase, heparin lyase 1, heparin lyase I, heparin lyase II, Heparinase, heparinase I, heparinase II, heparitinase II, heparitinase III, HepI, HepII, Lyase, heparin
MetaCyc pathways: heparin degradation

Yang, V.C.; Linhard, R.J.; Bernstein, H.; Cooney, Ch.L.; Langer, R. Purification and characterization of heparinase from Flavobacterium heparinum (1985), J. Biol. Chem., 260, 1849-1857.
Organisms: Pedobacter heparinus
Substrates and products: heparin -> unsaturated heparin disaccharide + unsaturated heparin tetrasaccharide + unsaturated heparin hexasaccharide; Heparin monosulfate -> ?; not: N-acetyl heparin
Metals and ions: NaCl (activity maximum: 0.1 M)
KM: 0.00804 mM for heparin
Molecular weight: 43000 Da (gel filtration, SDS-PAGE, Flavobacterium heparinum)
pH optimum: 6.5
Temperature optimum: Q10: 1.45; 43 °C (enzyme assay at)
pH stability: 7 (stability maximum)
Thermal stability: 40 °C (rapid loss of activity above, more than 25% loss of activity after 20 min)
Stability: Stability maximum: 0.15 M NaCl
Storage: Frozen or lyophilized at -20°C, protein concentration: 0.2-0.4 mg/ml, more stable in presence of 7.5% glycerol or 5% sucrose

Nakamura, T.; Shibata, Y.; Fujimura, S. Purification and properties of Bacteroides heparinolyticus heparinase (heparin lyase, EC 4.2.2.7) (1988), J. Clin. Microbiol., 26, 1070-1071.
Organisms: Bacteroides heparinolyticus
Substrates and products: heparin -> unsaturated heparin disaccharide + unsaturated heparin tetrasaccharide + unsaturated heparin hexasaccharide
Metals and ions: Fe2+ (activates)
Inhibitors (-): Cu2+; Hg2+
Molecular weight: 63000 Da (SDS-PAGE, Bacteroides heparinolyticus)
Thermal stability: 45 °C (completely inactivated after 5 min)

Silverberg, I.; Havsmark, B.; Fransson, L.A. The substrate specificity of heparan sulphate lyase and heparin lyase from Flavobacterium heparinum (1985), Carbohydr. Res., 137, 227-238.
Organisms: Pedobacter heparinus
Substrates and products: heparin -> unsaturated heparin disaccharide + unsaturated heparin tetrasaccharide + unsaturated heparin hexasaccharide; substrate specificity

Arbogast, B.; Hopwood, J.J.; Dorfman, A. Heparinase activity in rat liver (1977), Biochem. Biophys. Res. Commun., 75, 610-617.
Organisms: Rattus norvegicus
Substrates and products: heparin -> unsaturated heparin disaccharide + unsaturated heparin tetrasaccharide + unsaturated heparin hexasaccharide; Heparin monosulfate -> ?
Localisation: lysosome
Source tissue: liver
pH optimum: 4.4
pH range: 3.8-5.5 (intermediate activity at 5.5 and 3.8)

Silva, M.E.; Dietrich, C.P. Structure of heparin. Characterization of the products formed from heparin by the action of a heparinase and a heparitinase from Flavobacterium heparinum (1975), J. Biol. Chem., 250, 6841-6846.
Organisms: Pedobacter heparinus
Natural substrates and products: heparin -> ?
Substrates and products: heparin -> unsaturated heparin disaccharide + unsaturated heparin tetrasaccharide + unsaturated heparin hexasaccharide (product: trisulfated disaccharide, small amounts of tetrasaccharides and hexasaccharides)

Dietrich, C.P.; Silva, M.E.; Michelacci, Y.M. Sequential degradation of heparin in Flavobacterium heparinum. Purification and properties of five enzymes involved in heparin degradation (1973), J. Biol. Chem., 248, 6408-6415.
Organisms: Pedobacter heparinus
Specific activity: 8.855 mg product/mg protein/h

Hovingh, P.; Linker, A. The enzymatic degradation of heparin and heparitin sulfate. 3. Purification of a heparitinase and a heparinase from flavobacteria (1970), J. Biol. Chem., 245, 6170-6175.
Organisms: Flavobacteriia
Substrates and products: heparin -> unsaturated heparin disaccharide + unsaturated heparin tetrasaccharide + unsaturated heparin hexasaccharide; Heparin sulfate -> ? (heparin-like portion); requirement O-sulfate and sulfamido groups
Metals and ions: Ca2+ (slight stimulation); Mn2+ (slight stimulation)
Inhibitors (-): Cu2+; Fe3+; Hg2+
pH optimum: 6.5
pH range: 5-9
Temperature optimum: 31 °C
Temperature range: 25-40 °C
Storage: 1 month at -15°C; At 4°C, some loss of activity after 5 weeks

Yang, V.C.; Bernstein, H.; Langer, R. Large scale production of heparinase (1987), Biotechnol. Prog., 3, 27-30.
Organisms: Pedobacter heparinus
Specific activity: 7.8 µmol/min/mg
Purification: large scale

Linhardt, R.J.; Fitzgerald, G.L.; Cooney, Ch.L. Mode of action of heparin lyase on heparin (1982), Biochim. Biophys. Acta, 702, 197-203.
Organisms: Pedobacter heparinus

Bernstein, H.; Yang, V.C.; Langer, R. An investigation of heparinase immobilization (1987), Appl. Biochem. Biotechnol., 16, 129-143.
Organisms: Pedobacter heparinus
pH optimum: effect of blocking agents on pH optimum, immobilized enzyme; 6.8-7.2
Purification: immobilization

Linhardt, R.J.; Cooney, C.L.; Tapper, D.; Zannetos, C.A.; Larsen, A.K.; Langer, R. An immobilized microbial heparinase for blood deheparinization (1984), Appl. Biochem. Biotechnol., 9, 41-55.
Organisms: Pedobacter heparinus
Inhibitors (-): Polyvinyl sulfate
KM: 0.042 mM for heparin (heparin-monosulfate /heparin-like linkages); 1.2 mM for heparin (Sepharose 4B-heparinase, lysine blocked, immobilized)
Molecular weight: 45000 Da (SDS-PAGE, Flavobacterium heparinum); 50000 Da (gel permeation chromatography, Flavobacterium heparinum)
pH optimum: 5.8
pH stability: 7 (stability maximum)
Purification: immobilization

Joubert, J.J.; Pitout, M.J. A constitutive heparinase in a Flavobacterium sp. (1985), Experientia, 41, 1541.
Organisms: Flavobacterium sp.
Purification: partial

Cerbelaud, E.C.; Conway, L.J.; Galliher, P.M.; Langer, R.S.; Cooney, C.L. Sulfur regulation of heparinase and sulfatases in Flavobacterium heparinum (1986), Appl. Environ. Microbiol., 51, 640-646.
Organisms: Pedobacter heparinus
Inhibitors (-): SO42- slight

Bernstein, H.; Yang, V.C.; Langer, R. Distribution of heparinase covalently immobilized to agarose: Experimental and theoretical studies (1987), Biotechnol. Bioeng., 30, 196-207.
Organisms: Pedobacter heparinus
Natural substrates and products: heparin -> ? (removal of heparin, the anticoagulant required in extracorporal devices for patients undergoing open-heart surgery or kidney dialysis)

Yang, V.C.; Bernstein, H.; Cooney, Ch.L.; Langer, R. Large scale preparation and characterization of mucopolysaccharase contamination free heparinase (1987), Appl. Biochem. Biotechnol., 16, 35-50.
Organisms: Pedobacter heparinus
Metals and ions: NaCl (0.08 M)
KM: 0.00795 mM for heparin
pH optimum: 6.5
Purification: large scale

Yoshida, E.; Sakai, K.; Tokuyama, S.; Miyazono, H.; Maruyama, H.; Morikawa, K.; Yoshida, K.; Tahara, Y. Purification and characterization of heparinase that degrades both heparin and heparan sulfate from Bacillus circulans (2002), Biosci. Biotechnol. Biochem., 66, 1181-1184.
Organisms: Niallia circulans, Niallia circulans HpT298
Protein: HpT298 strain [Niallia circulans, Niallia circulans HpT298]
Substrates and products: heparan sulfate -> heparan sulfate disaccharides with 4-deoxy-alpha-D-gluc-4-enuronosyl groups at their non-reducing ends (product: several disaccharides formed by 4-deoxy-alpha-L-threo-hex-4-enepyranosyluronic acid and glucosamine, both free and sulfated) [Niallia circulans, Niallia circulans HpT298]; heparin -> unsaturated heparin disaccharide + ? (product: several disaccharides formed by 4-deoxy-alpha-L-threo-hex-4-enepyranosyluronic acid and glucosamine, both free and sulfated) [Niallia circulans, Niallia circulans HpT298]; no catalytic activity on dermatan sulfate and keratan sulfate as substrates [Niallia circulans, Niallia circulans HpT298]
Metals and ions: Ba2+ (174% of the maximal activity at 5 mM) [Niallia circulans]; Ca2+ (200% of the maximal activity at 5 mM) [Niallia circulans]; Co2+ (18% of the maximal activity at 5 mM) [Niallia circulans]; Cu2+ (3% of the maximal activity at 5 mM) [Niallia circulans]; Mg2+ (160% of the maximal activity at 5 mM) [Niallia circulans]; Mn2+ (51% of the maximal activity at 5 mM) [Niallia circulans]; Ni2+ (16% of the maximal activity at 5 mM) [Niallia circulans]; Zn2+ (13% of the maximal activity at 5 mM) [Niallia circulans]
KM: 0.0036 mM for heparan sulfate (pH 7.5, 40ºC) [Niallia circulans]; 0.0042 mM for heparin (pH 7.5, 40ºC) [Niallia circulans]
Subunits: x * 111000, SDS-PAGE [Niallia circulans]
Molecular weight: 111000 Da (x * 111000, SDS-PAGE) [Niallia circulans]
pH optimum: 7.5 [Niallia circulans]
Temperature optimum: 40 °C (pH 7.5) [Niallia circulans]
Thermal stability: 50 °C (60% of the maximal activity retained after 1h) [Niallia circulans]; 55 °C (inactivation) [Niallia circulans]
Purification: ammonium sulfate precipitation followed by DEAE-Sephacel and Sephacryl S-200 column chromatography [Niallia circulans]

Yoshida, E.; Arakawa, S.; Matsunaga, T.; Toriumi, S.; Tokuyama, S.; Morikawa, K.; Tahara, Y. Cloning, sequencing, and expression of the gene from Bacillus circulans that codes for a heparinase that degrades both heparin and heparan sulfate (2002), Biosci. Biotechnol. Biochem., 66, 1873-1879.
Organisms: Niallia circulans, Niallia circulans HpT298
Protein: hep (Q8KKH9) (hep gene; HpT298 strain) [Niallia circulans, Niallia circulans HpT298]
Substrates and products: heparan sulfate -> heparan sulfate disaccharides with 4-deoxy-alpha-D-gluc-4-enuronosyl groups at their non-reducing ends [Niallia circulans, Niallia circulans HpT298]; heparan sulfate -> heparan sulfate disaccharides with 4-deoxy-alpha-D-gluc-4-enuronosyl groups at their non-reducing ends (product: several disaccharides formed by 4-deoxy-alpha-L-threo-hex-4-enepyranosyluronic acid and glucosamine, both free and sulfated) [Niallia circulans, Niallia circulans HpT298]; heparin -> unsaturated heparin disaccharide + ? [Niallia circulans, Niallia circulans HpT298]; heparin -> unsaturated heparin disaccharide + ? (product: several disaccharides formed by 4-deoxy-alpha-L-threo-hex-4-enepyranosyluronic acid and glucosamine, both free and sulfated) [Niallia circulans, Niallia circulans HpT298]; no catalytic activity on dermatan sulfate and keratan sulfate as substrates [Niallia circulans, Niallia circulans HpT298]
Metals and ions: Ba2+ (about 2fold activation at 5mM) [Niallia circulans]; Ca2+ (about 2fold activation at 5mM) [Niallia circulans]; Co2+ (inhibition at 5mM) [Niallia circulans]; Cu2+ (inhibition at 5mM) [Niallia circulans]; Mg2+ (about 2fold activation at 5mM) [Niallia circulans]; Mn2+ (inhibition at 5mM) [Niallia circulans]; Ni2+ (inhibition at 5mM) [Niallia circulans]; Zn2+ (inhibition at 5mM) [Niallia circulans]
KM: 0.0059 mM for heparan sulfate (pH 7.5, 40ºC) [Niallia circulans]; 0.0068 mM for heparin (pH 7.5, 40ºC) [Niallia circulans]
Subunits: x * 111200, from amino acid sequence [Niallia circulans]
Molecular weight: 111200 Da (x * 111200, from amino acid sequence) [Niallia circulans]
pH optimum: 7.5 [Niallia circulans]
Temperature optimum: 40 °C (pH 7.5) [Niallia circulans]
Thermal stability: 50 °C (60% of the maximal activity retained after 1h) [Niallia circulans]
Cloning: expression in Escherichia coli [Niallia circulans]
Purification: purification of a recombinant enzyme by ammonium sulfate precipitation followed by DEAE-Sephacel and Sephacryl S-200 column chromatography [Niallia circulans]

Kim, B.T.; Kim, W.S.; Kim, Y.S.; Linhardt, R.J.; Kim, D.H. Purification and characterization of a novel heparinase from Bacteroides stercoris HJ-15 (2000), J. Biochem., 128, 323-328.
Organisms: Bacteroides stercoris, Bacteroides stercoris HJ-15
Protein: HJ-15 strain [Bacteroides stercoris, Bacteroides stercoris HJ-15]
Substrates and products: heparan sulfate -> ? (600% activity compared to heparin) [Bacteroides stercoris, Bacteroides stercoris HJ-15]; heparin -> ? [Bacteroides stercoris, Bacteroides stercoris HJ-15]; chondroitin sulfate A,B or C, and hyaluronic acid can not act as substrates [Bacteroides stercoris, Bacteroides stercoris HJ-15]
Metals and ions: Ba2+ (slight activation) [Bacteroides stercoris]; Ca2+ (slight activation) [Bacteroides stercoris]; K+ (up to 300 mM) [Bacteroides stercoris]; Mg2+ (slight activation) [Bacteroides stercoris]
Inhibitors (-): Cu2+ (90% inhibition at 0.1 mM) [Bacteroides stercoris]; p-chloromercuriphenyl sulfonic acid (complete inhibition at 0.05 mM) [Bacteroides stercoris]; Pb2+ (80% inhibition at 0.1 mM) [Bacteroides stercoris]
KM: 0.015 mM for heparan sulfate (pH 7.2, 40ºC) [Bacteroides stercoris]; 0.09 mM for heparin (pH 7.2, 40ºC) [Bacteroides stercoris]
Specific activity: 19.5 µmol/min/mg (pH 7.2, 40ºC) [Bacteroides stercoris]
Subunits: monomer (1 * 70000, SDS-PAGE) [Bacteroides stercoris]
Molecular weight: 70000 Da (gel filtration) [Bacteroides stercoris]
pH optimum: 7.2 (45ºC) [Bacteroides stercoris]
pH range: 6-8.4 (10% of the maximal activity below and above this range) [Bacteroides stercoris]
Temperature optimum: 45 °C (pH 7.2) [Bacteroides stercoris]
Purification: by several chromatographic steps, including QAE-cellulose, DEAE-cellulose, Sephadex and hydroxyapatite [Bacteroides stercoris]

Yapeng, C.; Ningguo, G.; Xiulan, C.; Jing, Y.; Shijun, Q.; Shuzheng, Z. Rapid purification, characterization and substrate specificity of heparinase from a novel species of Sphingobacterium (2003), J. Biochem., 134, 365-371.
Organisms: Sphingobacterium sp.
Protein: novel species isolated from the effluents of a food mill
Substrates and products: de-N-sulfated heparin -> ? (8% activity compared to heparin); deaminated heparin -> ? (54% activity compared to heparin); heparan sulfate -> ? (bovine or porcine); chondroitin sulfate A,B or C, and hyaluronic acid can not act as substrates; N-acetyl heparin -> ? (78% activity compared to heparin); N-acetyl-de-O-sulfated heparin -> ? (250% activity compared to heparin)
Activators (+): Urea (up to 1 M of urea)
Inhibitors (-): N-Acetylimidazole (80% inhibition at 1 mM concentration of inhibitor, indicates the necessity of tyrosine residues in the active site); N-bromosuccinimide (30% inhibition at 1 mM concentration of inhibitor)
KM: 0.042 mM for N-acetyl-de-O-sulfated heparin (pH 7.4, 37ยบC)
Localisation: periplasm
Subunits: monomer (1 * 70100, SDS-PAGE)
Molecular weight: 70100 Da (1 * 70100, SDS-PAGE); 75670 Da (mass spectrometry)
Storage: unstable if stored at 4ยบC, stability is increased with bovine serum albumin addition
Purification: three steps osmotic shock procedure, followed by chromatography on SP-Sepharose and Source 30S resin

Liu, D.; Shriver, Z.; Godavarti, R.; Venkataraman, G.; Sasisekharan, R. The calcium-binding sites of heparinase I from Flavobacterium heparinum are essential for enzymic activity (1999), J. Biol. Chem., 274, 4089-4095.
Organisms: Pedobacter heparinus
Substrates and products: heparin -> unsaturated heparin disaccharide + unsaturated heparin tetrasaccharide + unsaturated heparin hexasaccharide
Metals and ions: Ca2+ (essential for activity, two calcium-binding sites with different affinity)
KM: for heparin (several double and triple mutants of the calcium-coordinating residues); 0.003 mM for heparin (Y379A mutant, pH 7.0 30ºC); 0.005 mM for heparin (E381A mutant, pH 7.0 30ºC); 0.007 mM for heparin (G378A mutant, pH 7.0 30ºC); 0.009 mM for heparin (N375A mutant, pH 7.0 30ºC); 0.01 mM for heparin (G213A mutant, pH 7.0 30ºC); 0.01 mM for heparin (T373A mutant, pH 7.0 30ºC); 0.015 mM for heparin (T216A mutant, pH 7.0 30ºC); 0.016 mM for heparin (T382A mutant, pH 7.0 30ºC); 0.019 mM for heparin (D212A mutant, pH 7.0 30ºC); 0.026 mM for heparin (D210A mutant, pH 7.0 30ºC); 0.027 mM for heparin (S377A mutant, pH 7.0 30ºC); 0.031 mM for heparin (E207A mutant, pH 7.0 30ºC); 0.039 mM for heparin (wild type recombinant enzyme, pH 7.0 30ºC)
Variants: D210A (mutation does not affect the product profile compared to the wild type anzyme); D212A (mutation does not affect the product profile compared to the wild type anzyme); E207A (mutation does not affect the product profile compared to the wild type anzyme); E381A (produces lower amounts of disaccharides and tetrasaccharides and a greater fraction of larger digestion fragments); G213A (mutation does not affect the product profile compared to the wild type anzyme); G378A (produces lower amounts of disaccharides and tetrasaccharides and a greater fraction of larger digestion fragments); construction of several double and triple mutants of the calcium-coordinating residues; N375A (produces lower amounts of disaccharides and tetrasaccharides and a greater fraction of larger digestion fragments); S377A (produces lower amounts of disaccharides and tetrasaccharides and a greater fraction of larger digestion fragments); T216A (mutation does not affect the product profile compared to the wild type anzyme); T373A (produces lower amounts of disaccharides and tetrasaccharides and a greater fraction of larger digestion fragments); T382A (produces lower amounts of disaccharides and tetrasaccharides and a greater fraction of larger digestion fragments); Y379A (produces lower amounts of disaccharides and tetrasaccharides and a greater fraction of larger digestion fragments)
Cloning: expression of the recombinant wild type and several mutants in Escherichia coli
Names used: heparinase I

Yu, G.; LeBrun, L.; Gunay, N.S.; Hoppensteadt, D.; Walenga, J.M.; Fareed, J.; Linhardt, R.J. Heparinase I acts on a synthetic heparin pentasaccharide corresponding to the antithrombin III binding site (2000), Thromb. Res., 100, 549-556.
Organisms: Pedobacter heparinus
Substrates and products: heparin pentasaccharide -> heparin oligosaccharides (oligosaccharide products give bands between those for the heparin disaccharide and tetrasaccharide standards); a synthetic pentasaccharide containing an antithrombin III binding site serves as substrate; product: a trisaccharide and a disaccharide with no antithrombin III binding activity
KM: 0.018 mM for heparin pentasaccharide (cleavage of a synthetic pentasaccharide containing an antithrombin III binding site into a trisaccharide and a disaccharide, pH 7.0, 30ΒΊC)
Names used: heparinase I

Shaya, D.; Li, Y.; Cygler, M. Crystallization and preliminary X-ray analysis of heparinase II from Pedobacter heparinus (2004), Acta Crystallogr. Sect. D, 60, 1644-1646.
Organisms: Pedobacter heparinus
Protein: formerly Flavobacterium heparinum
Crystal structure: hanging-drop vapour-diffusion method, space group: P2(1)2(1)2(1), unit-cell parameters: a = 70.0 A, b = 119.3 A, c = 200.7 A, alpha = beta = gamma = 90°. Two molecules in the asymmetric unit
Names used: heparinase II

Chem, Y.; Xing, X.H.; Lou, K. Construction of recombinant Escherichia coli for over-production of soluble heparinase I by fusion to maltose-binding protein (2005), Biochem. Eng. J., 23, 155-159.
Organisms: Pedobacter heparinus
Protein: ATCC 13125
Substrates and products: heparin -> ?
Cloning: construction of recombinant Escherichia coli for over-production of soluble heparinase I by fusion to maltose-binding protein at high yield
Names used: heparinase I

Kim, W.S.; Kim, B.T.; et.al. Purification of heparin lyase I from Bacteroides stercoris HJ-15 (2004), J. Biochem. Mol. Biol., 37, 684-690.
Organisms: Bacteroides stercoris, Bacteroides stercoris HJ-15
Substrates and products: 2-O-desulfated heparin -> ? (activity is 26% of the activity with heparin) [Bacteroides stercoris, Bacteroides stercoris HJ-15]; heparan sulfate -> ? (enzyme prefers heparin to heparan sulfate. Activity with heparan sulfate from porcine mucosa is 17% of the activity with heparin. Activity with heparan sulfate from bovine kidney is 15% of the activity with heparin) [Bacteroides stercoris, Bacteroides stercoris HJ-15]; heparin -> ? (enzyme prefers heparin to heparan sulfate. The enzyme acts preferentially on the trisulfated sequence ->4-alpha-D-GlcNS6S(1->4)-alpha-L-IdoA2S1-> comprising heparin affording the unsaturated trisulfated disaccharid (DELTAUA2S-GlcNS6S)) [Bacteroides stercoris, Bacteroides stercoris HJ-15]; no activity with acharan sulfate, chondroitin sulfate and N-desulfated heparin [Bacteroides stercoris, Bacteroides stercoris HJ-15]
Metals and ions: Co2+ (0.1 mM, 123% increase in activity) [Bacteroides stercoris]; Cu2+ (0.1 mM, 14% increase in activity) [Bacteroides stercoris]; NaCl (500 mM, required for maximal activity) [Bacteroides stercoris]
Activators (+): EDTA (0.1 mM, 104% increase in activity) [Bacteroides stercoris]; iodoacetic acid (0.1 mM, 53% increase in activity) [Bacteroides stercoris]
Inhibitors (-): carbodiimide (0.1 mM, 27% inhibition) [Bacteroides stercoris]; Cd2+ (0.1 mM, 22% inhibition) [Bacteroides stercoris]; Mg2+ (0.1 mM, 17% inhibition) [Bacteroides stercoris]; N-tosyl-L-lysine-chloromethyl ketone (0.1 mM, 84% inhibition) [Bacteroides stercoris]; p-chloromercuriphenyl sulfonic acid (0.1 mM, complete inhibition) [Bacteroides stercoris]
KM: 0.013 mM for heparin (pH 7.0, 45°C, heparin from porcine mucosa) [Bacteroides stercoris]; 0.21 mM for heparan sulfate (pH 7.0, 45°C, heparin from porcine mucosa) [Bacteroides stercoris]
Source tissue: intestine [Bacteroides stercoris]
Subunits: x * 48000, SDS-PAGE [Bacteroides stercoris]
Molecular weight: 48000 Da (x * 48000, SDS-PAGE) [Bacteroides stercoris]
pH optimum: 7 [Bacteroides stercoris]
Temperature optimum: 50 °C [Bacteroides stercoris]
Temperature range: 30-56 °C (30°C: about 40% of maximal activity, 56°C: about 650% of maximal activity) [Bacteroides stercoris]
pI: 9 (isoelectric focusing) [Bacteroides stercoris]
Stability: enzyme is stabilized by dithiothreitol [Bacteroides stercoris]
Names used: heparin lyase I [Bacteroides stercoris]

Wei, Z.; Lyon, M.; Gallagher, J.T. Distinct substrate specificities of bacterial heparinases against N-unsubstituted glucosamine residues in heparan sulfate (2005), J. Biol. Chem., 280, 15742-15748.
Organisms: Pedobacter heparinus
Substrates and products: heparinase I does not cleave at GlcNH3+ residues in partially de-N-sulfated forms of heparin; partially de-N-sulfated forms of heparin -> (DELTA4,5-unsaturated hexuronic acid)-(N-unsubstituted glucosamine(6S)) + (DELTA4,5-unsaturated hexuronic acid(2S))-(N-unsubstituted glucosamine) + (DELTA4,5-unsaturated hexuronic acid(2S))-(N-unsubstituted glucosamine(6S)) (heparinase II)
Names used: heparinase I; heparinase II

Shaya, D.; Tocilj, A.; et.al. Crystal structure of heparinase II from Pedobacter heparinus and its complex with a disaccharide product (2006), J. Biol. Chem., 281, 15525-15535.
Organisms: Pedobacter heparinus
Protein: formerly Flavobacterium heparinum
Metals and ions: Zn2+ (bound within the central domain and plays an essential structural role in the stabilization of a loop forming one wall of the substrate-binding site)
Crystal structure: structure of the enzyme in ligand-free state at 2.15 A resolution and in complex with a disaccharide product of heparin degradation at 2.3 A resolution
Cloning: expression in Escherichia coli
Names used: heparinase II

Luo, Y.; Huang, X.; McKeehan, W.L. High yield, purity and activity of soluble recombinant Bacteroides thetaiotaomicron GST-heparinase I from Escherichia coli (2007), Arch. Biochem. Biophys., 460, 17-24.
Organisms: Bacteroides thetaiotaomicron
Substrates and products: heparin -> ?
Metals and ions: Ca2+ (purified GST fusion enzyme requires Ca2+. Activity of the GST-heparinase I is stimulated 7fold by 1 mM Ca2+. Mg2+ and Mn2+ are much less effective at the same concentrations while Cu2+ and Zn2+ are ineffective)
Activators (+): catalytic activity of heparinase I requires a reducing environment
KM: 0.0023 mM for heparin
pH optimum: 6.7-7.3
pH range: 5.8-7.9 (pH 5.8: about 55% of maximal activity, pH 7.9: about 55% of maximal activity)
Cloning: expression in Escherichia coli as a fusion protein with GST at the N-terminus
Purification: enzyme expressed in Escherichia coli as a fusion protein with GST at the N-terminus, one-step affinity purification
Application: analysis (the GSTfused enzyme with high purity and specific activity may be useful in solid phase clinical applications and sequence characterizations of structurally specific heparin and heparan sulfate motifs)
Names used: heparinase I

Ma, X.; Wang, Z.; Li, S.; Shen, Q.; Yuan, Q. Effect of CaCl2 as activity stabilizer on purification of heparinase I from Flavobacterium heparinum (2006), J. Chromatogr. B, 843, 209-215.
Organisms: Pedobacter heparinus
Subunits: x * 43000, SDS-PAGE
Molecular weight: 43000 Da (x * 43000, SDS-PAGE)
pH optimum: 7
Temperature optimum: 41 °C
pI: 8.5 (isoelectric focusing)
pH stability: 7-11 (0°C, 30 min, stable. Inactivated out of this range)
Thermal stability: 15 °C (30 min, stable); 35 °C (30 min, rapid inactivation at 35°C or above); 55 °C (30 min, nearly complete inactivation)
Stability: CaCl2 is a good stabilizer of the purified enzyme in liquid form toward either storaging at 4°C or freezing-thawing
Storage: 4°C, in the presence of CaCl2 15% loss of activity after 5 days
Names used: heparinase I

Ahn, S.C.; Kim, B.Y.; Oh, W.K.; Park, Y.M.; Kim, H.M.; Ahn, J.S. Colorimetric heparinase assay for alternative anti-metastatic activity (2006), Life Sci., 79, 1661-1665.
Organisms: Pedobacter heparinus
Inhibitors (-): Morus alba extract; resveratrol
Application: analysis (development of a simple and rapid colorimetric method, which can detect heparinase activity and thus help to identify likely candidates for future anti-metastatic and anti-inflammatory drugs)
Names used: heparinase I

Manton, K.J.; Leong, D.F.; Cool, S.M.; Nurcombe, V. Disruption of heparan and chondroitin sulfate signaling enhances mesenchymal stem cell-derived osteogenic differentiation via bone morphogenetic protein signaling pathways (2007), Stem Cells, 25, 2845-2854.
Organisms: Homo sapiens
Natural substrates and products: heparan sulfate -> ? (the enzymatic disruption of heparan sulfate chains on cell surface proteoglycans alters bone morphogenetic protein (BMP) activity and Wnt activity so as to enhance the lineage commitment and osteogenic differentiation of human mesenchymal stem cells)
Substrates and products: heparan sulfate -> ?

Banga, J.; Tripathi, C.K.; Bihari, V. Growth and enzyme production kinetics of a heparinase-producing fungal isolate (2008), Med. Chem. Res., 17, 85-93.
Organisms: Aspergillus oryzae, Pedobacter heparinus
Substrates and products: heparin -> ? [Aspergillus oryzae]
Specific activity: heparinase activity is found to be dependent on the rate of utilization of heparin during growth. Heparin is taken up rapidly in the initial exponential phase of the growth at a rate of 0.16 g/cell/h. Enzyme activity increases at a rate of 1.53 units/h with the exhaustion of heparin in the medium [Aspergillus oryzae]
Expression: down-regulated (phosphate suppresses the enzyme production in cells, enzyme production is also reduced by potassium nitrate, maltose, mannose, and especially by sucrose, overview) [Pedobacter heparinus]; up-regulated (heparin induces the enzyme in cells, enzyme production is also upleveled by addition of N-acetyl D-glucosamine, glutaric acid, mannitol, arabinose, pyridoxine, diammonium biphosphate, ammonium nitrate, and especially by chitin, slight enhancement by L-leucine, L-glutamine, and L-histidine, overview) [Pedobacter heparinus]
Localisation: extracellular [Pedobacter heparinus]; extracellular (the fungus produces heparinase, both extracellularly and intracellularly, in its late log phase of growth) [Aspergillus oryzae]; intracellular [Pedobacter heparinus]; intracellular (the fungus produces heparinase, both extracellularly and intracellularly, in its late log phase of growth) [Aspergillus oryzae]
Source tissue: cell culture (optimization of enzyme production, simple carbon sources, including sucrose, lactose, maltose, and complex carbon sources such as starch and cellulose are able to support growth of the organism, but enzyme can be produced only in the presence of maltose, sorbitol, mannitol, arabinose, and mannose. Phosphate inhibits enzyme production and cell growth, while heparin inhibits cell growth but is required for enzyme induction, overview. Heparinase production in optimized medium is highest, i.e., 75.4 units, when the pH of the medium is kept at pH 6.5, inoculum size of 0.5-1.0% of spore suspension, and for an incubation temperature of 30°C. Growth profile, heparin utilization, and heparinase production in optimized medium, overview) [Pedobacter heparinus]
pH optimum: 7 (assay at) [Aspergillus oryzae]
Temperature optimum: 37 °C (assay at) [Aspergillus oryzae]
Purification: enhancement of enzyme production by 92% is achieved by manipulation of the fermentation conditions (pH: 6.5, inoculum size of 0.5-1.0%, incubation temperature 30°C) and medium ingredients (replacement of dextrose by mannitol, soy peptone by chitin and ammonium sulfate by ammonium nitrate and supplementation of pyridoxine hydrochloride and glutaric acid) [Aspergillus oryzae]
Names used: Heparinase [Aspergillus oryzae]

Hyun, Y.J.; Lee, K.S.; Kim, D.H. Cloning, expression and characterization of acharan sulfate-degrading heparin lyase II from Bacteroides stercoris HJ-15 (2010), J. Appl. Microbiol., 108, 226-235.
Organisms: Bacteroides stercoris, Bacteroides stercoris HJ-15
Protein: hepII (C0JBW5) [Bacteroides stercoris, Bacteroides stercoris HJ-15]
Substrates and products: acharan sulfate -> n 4-deoxy-2-O-sulfo-alpha-L-threo-hex-4-enopyranosyl-(1->4)-N-acetyl-D-glucosamine (uniformly repeating disaccharide structure of alpha-D-N-acetylglucosaminyl-2-O-sulfo-alpha-L-iduronic acid) [Bacteroides stercoris, Bacteroides stercoris HJ-15]; heparan sulfate -> ? (product: 5 products found, major product not identified) [Bacteroides stercoris, Bacteroides stercoris HJ-15]; heparin -> n 4-deoxy-2-O-sulfo-alpha-L-threo-hex-4-enopyranosyl-(1->4)-N-acetyl-6-O-sulfo-D-glucosamine + ? (product: 2 minor products found) [Bacteroides stercoris, Bacteroides stercoris HJ-15]
Metals and ions: Ba2+ [Bacteroides stercoris]; Ca2+ [Bacteroides stercoris]; Mg2+ [Bacteroides stercoris]; Mn2+ [Bacteroides stercoris]; optimal condition: 75 mmol/l NaCl [Bacteroides stercoris]
Inhibitors (-): Co2+ [Bacteroides stercoris]; Cu2+ [Bacteroides stercoris]; Ni2+ [Bacteroides stercoris]; Pb2+ [Bacteroides stercoris]; Zn2+ [Bacteroides stercoris]
KM: for heparan sulfate (0.0000182 g/ml) [Bacteroides stercoris]; for heparin (0.00002095 g/ml) [Bacteroides stercoris]; for acharan sulfate (0.00003799 g/ml) [Bacteroides stercoris]
Specific activity: no activity with chondroitin sulfate or hyaluronic acid [Bacteroides stercoris]; 6.38 µmol/min/mg (heparin) [Bacteroides stercoris]; 27.74 µmol/min/mg (heparan sulfate) [Bacteroides stercoris]; 109.9 µmol/min/mg (acharan sulfate) [Bacteroides stercoris]
Subunits: x * 85400, calculated [Bacteroides stercoris]
Molecular weight: 85400 Da (x * 85400, calculated) [Bacteroides stercoris]
pH optimum: 7.4 (substrate heparin) [Bacteroides stercoris]
pH range: 5-8 [Bacteroides stercoris]
Temperature optimum: 32 °C [Bacteroides stercoris]
Temperature range: 20-37 °C [Bacteroides stercoris]
pI: 7.35 (calculated for mature protein) [Bacteroides stercoris]
Storage: 4°C, without any additives, 15 days, retains its activity, more stable at 4°C than at -20°C, activity decreases after a few cycles of freezing and thawing [Bacteroides stercoris]
Cloning: expressed in Escherichia coli BL21(DE3) [Bacteroides stercoris]
Purification: ion exchange chromatography [Bacteroides stercoris]
Names used: heparin lyase II [Bacteroides stercoris]; heparinase II [Bacteroides stercoris]